# neuropilin 1
Class: protein
Family: Neuropilins and Plexins
Genes: human NRP1; mouse Nrp1; rat Nrp1

Ligands:
- EG00229 (competitive; pIC50 5.1; human; PMID 20151671)
- EG01377 (competitive, selective; pKd 5.9; human; PMID 29648813)
- EG01377 (competitive, selective; pIC50 6.2; human; PMID 29648813)